Mitraphylline
KEGG compound C09227

Properties:
Formula: C21H24N2O4
Exact mass: 368.1736
Mol weight: 368.43

Cross-references:
CAS: 509-80-8
PubChem: 11418
KNApSAcK: C00001752
NIKKAJI: J12.205J
